# oxalyl-CoA carboxy-lyase (formyl-CoA-forming)
KEGG reaction R01908

[Equation]
Oxalyl-CoA <=> Formyl-CoA + CO2

[Compounds]
  CO2 (C00011, CO2)
  Oxalyl-CoA (C00313, C23H36N7O19P3S)
  Formyl-CoA (C00798, C22H36N7O17P3S)

[Substrate-product pairs]
  Oxalyl-CoA / Formyl-CoA (RC00620)

[Pathways]
  Glyoxylate and dicarboxylate metabolism (map00630)
  Metabolic pathways (map01100)

[Enzymes]
  oxalyl-CoA decarboxylase (EC 4.1.1.8)

[Orthologs]
  oxalyl-CoA decarboxylase (oxc, K01577): E. coli oxc

[Cross-references]
  RHEA: 19336
